Operon: mlc-ynfK
Species: Escherichia coli K-12 MG1655
Database: RegulonDB 14.5
Location: 1666524-1668564, reverse strand
Promoter sequences: the transcription start is the capital letter

Genes in order:
1. mlc (b1594): DNA-binding transcriptional repressor Mlc
2. bidA (b1593): dethiobiotin synthetase BidA

Transcription units:
- bidA. Weak evidence.
- mlc, bidA, from promoter mlcp (sigma32), start -27 from mlc, sequence cctaagtaaaaatttgacgacacgtattgaagtgcttcaccatagcctacagattatttcGgagcgcgaaaatatagggag; activated by CRP-cyclic-AMP; repressed by Mlc. Weak evidence, PMID 16818608, 11535784, 23274360.
- mlc, from promoter mlcp1 (sigma70), start -39 from mlc, sequence gttaatcacatgcctaagtaaaaatttgacgacacgtattgaagtgcttcaccatagcctAcagattatttcggagcgcga; repressed by CRP-cyclic-AMP, Mlc. Weak evidence, PMID 11535784, 21272324, 23274360.
- mlc, bidA, from promoter mlcp2 (sigma70), start -27 from mlc, sequence cctaagtaaaaatttgacgacacgtattgaagtgcttcaccatagcctacagattatttcGgagcgcgaaaatatagggag; activated by CRP-cyclic-AMP; repressed by Mlc. Weak evidence, PMID 16818608, 11535784, 23274360.
